# KCNK4
Organism: Homo sapiens
Protein name: Potassium channel subfamily K member 4

Ligands in cell-cell communication lists:
1. Arachidonic acid: listed by MEBOCOST, MetaLinksDB; metabolite channel; metabolite activation